Nucleolar remodeling complex (NoRC complex)

Organism: Homo sapiens

Subunits
Bromodomain adjacent to zinc finger domain protein 2A (BAZ2A, UniProt Q9UIF9). Essential component of the NoRC (nucleolar remodeling complex) complex, a complex that mediates silencing of a fraction of rDNA by recruiting histone-modifying enzymes and DNA methyltransferases, leading to heterochromatin formation and transcriptional silencing. In the complex, it plays a central role by being recruited to rDNA and by targeting chromatin modifying enzymes such as HDAC1, leading to repress RNA polymerase I transcription. Recruited to rDNA via its interaction with TTF1 and its ability to recognize and bind histone H4 acetylated on 'Lys-16' (H4K16ac), leading to deacetylation of H4K5ac, H4K8ac, H4K12ac but not H4K16ac. Specifically binds pRNAs, 150-250 nucleotide RNAs that are complementary in sequence to the rDNA promoter; pRNA-binding is required for heterochromatin formation and rDNA silencing (By similarity).
SWI/SNF-related matrix-associated actin-dependent regulator of chromatin subfamily A member 5 (SMARCA5, UniProt O60264), EC 3.6.4.-. Helicase that possesses intrinsic ATP-dependent nucleosome-remodeling activity. Complexes containing SMARCA5 are capable of forming ordered nucleosome arrays on chromatin; this may require intact histone H4 tails. Also required for replication of pericentric heterochromatin in S-phase specifically in conjunction with BAZ1A. Probably plays a role in repression of polI dependent transcription of the rDNA locus, through the recruitment of the SIN3/HDAC1 corepressor complex to the rDNA promoter. Essential component of the WICH complex, a chromatin remodeling complex that mobilizes nucleosomes and reconfigures irregular chromatin to a regular nucleosomal array structure. The WICH complex regulates the transcription of various genes, has a role in RNA polymerase I and RNA polymerase III transcription, mediates the histone H2AX phosphorylation at 'Tyr-142', and is involved in the maintenance of chromatin structures during DNA replication processes. Essential component of the NoRC (nucleolar remodeling complex) complex, a complex that mediates silencing of a fraction of rDNA by recruiting histone-modifying enzymes and DNA methyltransferases, leading to heterochromatin formation and transcriptional silencing.